Pathway figure: Proposed mechanism to explain the downregulation of miR-1 and miR-133a by insulin in human skeletal muscle
Paper: The microRNA Signature in Response to Insulin Reveals Its Implication in the Transcriptional Action of Insulin in Human Skeletal Muscle and the Role of a Sterol Regulatory Element–Binding Protein-1c/Myocyte Enhancer Factor 2C Pathway. Aurélie Granjon, et al. Diabetes. 2009 Nov;58(11):2555-2564. PMC2768160, F8

Caption: Proposed mechanism to explain the downregulation of miR-1 and miR-133a by insulin in human skeletal muscle. Insulin activates the translocation of SREBP-1c (BHLH) active form from the endoplasmic reticulum (ER) to the nucleus and, concomittantly, induces SREPB-1c expression via the phosphatidylinositol (PI) 3-kinase (PI3K) signaling pathway (). SREBP-1c mediates MEF2C downregulation () through a mechanism that remains to be determined. As a consequence of lower MEF2C binding on their enhancer region, the transcription of miR-1 and miR-133a is reduced, leading to decreased levels of their mature forms in muscle, after insulin treatment. Altered activation of PI 3-kinase and SREBP-1c may explain the defective regulation of miR-1 and miR-133a expression in response to insulin in muscle of type 2 diabetic patients ().
